Organism: Hyphomonas neptunium (strain ATCC 15444)

Member: Cobyric acid synthase, gene cobQ (HNE_2169), UniProt Q0C077
  Function: Catalyzes amidations at positions B, D, E, and G on adenosylcobyrinic A,C-diamide. NH(2) groups are provided by glutamine, and one molecule of ATP is hydrogenolyzed for each amidation.
  Evidence for the pathway: by sequence model

Pathway: adenosylcobalamin biosynthesis (cofactor biosynthesis) in Hyphomonas neptunium (strain ATCC 15444).
